EC 3.2.1.1: alpha-amylase (BRENDA) (part 6 of 48)

Substrates and products (continued):
- 2-chloro-4-nitrophenyl-alpha-D-maltotrioside + H2O -> 2-chloro-4-nitrophenol + maltotriose; Gracilibacillus dipsosauri, Gracilibacillus dipsosauri DD1 [Deutch 2002]
- 2-chloro-4-nitrophenyl-alpha-maltotrioside + H2O -> 2-chloro-4-nitrophenol + alpha-maltotrioside (acid-stable amylase and common neutral amylase can degrade the substrate at pH 5.4 to release 2-chloro-4-nitrophenol. In presence of 500 mM KSCN the reaction rate of common neutral amylase increases markedly whereas the reaction rate of acid-stable amylase decreases); Aspergillus niger, Aspergillus awamori [Suganuma 2007]
- 4,6-ethylidene-4-nitrophenyl-alpha-D-maltoheptaoside + H2O -> p-nitrophenol + 4,6-ethyliden-[G7]-alpha-D-maltoheptaoside (hydrolysis of alpha-1,4-glucosidic linkages); Apis mellifera [Babacan 2005]
- 4,6-ethylidene-[G7]-p-nitrophenyl-[G1]-alpha-D-maltoheptaoside + H2O -> p-nitrophenol + 4,6-ethyliden-[G7]-alpha-D-maltoheptaoside; Hordeum vulgare, Bacillus licheniformis, Bacillus licheniformis CICC 10181 [Wong 2002, Liu 2008b]
- 4,6-O-benzylidene 4-nitrophenyl-alpha-D-maltoheptaoside + H2O -> 4,6-O-benzylidene 4-nitrophenyl-alpha-D-maltosides; Vigna angularis [Mar 2003]
- 4-nitrophenyl alpha-D-maltoheptaoside-4,6-O-ethylidene + H2O -> 4-nitrophenol + 4,6-O-ethylidene-[G7]-alpha-D-maltoheptaose; Sus scrofa, Pseudoalteromonas haloplanktis, Thermobifida fusca, Drosophila melanogaster [D'Amico 2003, Cipolla 2012]
- 4-nitrophenyl alpha-D-maltopentaoside + H2O -> 4-nitrophenol + alpha-D-maltopentaose; Sus scrofa [Funke 2005]
- 4-nitrophenyl alpha-D-maltoside + H2O -> 4-nitrophenol + alpha-D-maltose (4-nitrophenol is bound at the ative site); Sus scrofa [Zhuo 2004]
- 4-nitrophenyl maltoheptaoside + H2O -> maltotriose + maltotetraose + 4-nitrophenyl maltotetraoside + 4-nitrophenyl maltotrioside; Homo sapiens [Rauscher 1984b]
- 4-nitrophenyl-alpha-D-maltopentaoside + H2O -> 4-nitrophenol + alpha-D-maltopentaose (activity measured in total fly homogenates, substrate concentration of 2.2 mM in HEPES buffer, enzyme activity preferentially required for degrading starch components of plant tissue); Phlebotomus papatasi [Jacobson 2007]
- 4-nitrophenyl-alpha-D-maltopentaoside + H2O -> 4-nitrophenol + alpha-D-maltopentaoside; Pyrococcus furiosus [Yang 2004]
- 4-nitrophenyl-alpha-D-maltoside + H2O -> 4-nitrophenol + maltose; Sus scrofa [Narita 2009]
- acarbose + H2O -> ? (the substrate is a potent inhibitor of alpha-amylases, cyclomaltodextrinase activity); Pyrococcus furiosus [Yang 2004]
- alpha-cyclodextrin + H2O -> ?; Moesziomyces antarcticus [De Mot 1987]
- alpha-cyclodextrin + H2O -> ? (1.1% relative activity compared to amylose as substrate, pH 8.0. 65°C); Halothermothrix orenii [Tan 2008]
- alpha-cyclodextrin + H2O -> ? (13% activity compared to starch); Trichoderma pseudokoningii [Abdulaal 2018]
- alpha-cyclodextrin + H2O -> ? (9.2% of the activity with soluble starch); Geobacillus thermoleovorans, Geobacillus thermoleovorans NP54 [Uma Maheswar Rao 2007]
- alpha-cyclodextrin + H2O -> ? (catalyzes the hydrolysis of starch, dextrin, and alpha-cyclodextrin with similar efficiencies); Saccharolobus solfataricus, Saccharolobus solfataricus 2 [Haseltine 1996]
- alpha-cyclodextrin + H2O -> ? (cyclomaltodextrinase activity); Pyrococcus furiosus [Yang 2004]
- alpha-cyclodextrin + H2O -> ? (the activity with alpha-cyclodextrin is 46% of the activity with starch in the same conditions at 0.5% (w/v) substrate concentrations); Haloferax mediterranei [Perez-Pomares 2003]
- alpha-cyclodextrin + H2O -> ? (weak activity); Hyphopichia burtonii [Kato 2007]
- alpha-cyclodextrin + H2O -> maltooligosaccharides (92% of activity with soluble starch); Lactobacillus amylovorus [Rodriguez Sanoja 2000]
- alpha-maltosyl fluoride + H2O -> maltose + fluoride; Homo sapiens [Rydberg 2002]
- alpha-maltotriosyl fluoride + H2O -> maltotriose + fluoride; Homo sapiens [Rydberg 2002, Li 2005]
- ammylopectin + H2O -> ? (the enzyme exhibits higher activity toward soluble starch rather than amylose (55%), amylopectin (41%), dextrin (60%), and glycogen (29%)); Halorubrum xinjiangense [Moshfegh 2013]
- amylopectin + H2O -> ?; Moesziomyces antarcticus, Lipomyces starkeyi, Pisum sativum, Alicyclobacillus acidocaldarius, Alicyclobacillus acidocaldarius A-2, Bacillus licheniformis, Bacillus licheniformis CUMC305, Tenebrio molitor, Pseudomonas sp., Pseudomonas sp. MS1, Pyrococcus furiosus, Bacillus sp. (in: Bacteria), Bacillus sp. (in: Bacteria) KSM-1378, Bacillus sp. (in: Bacteria) IMD 434, Thermomyces lanuginosus, Homo sapiens, Saitozyma flava, Saccharomycopsis fibuligera, Pyrococcus sp., Pyrococcus sp. KOD1, uncultured organism, Mycothermus thermophilus, Helicoverpa armigera, Tribolium castaneum [De Mot 1987, Kelly 1985, Beers 1990, Kanno 1986, Krishnan 1983, Buonocore 1976b, Kato 1975, Jorgensen 1997, Igarashi 1998, Hamilton 1999, Ikawa 1998, Jensen 1992, Wahlefeld 1974, Galdino 2011, Hostinova 2010, Tachibana 1996, Vester 2015, Aquino 2003b, Bhide 2015, Channale 2016]
- amylopectin + H2O -> ? (121% of the activity with soluble starch); Halalkalibacterium halodurans, Halalkalibacterium halodurans 38C-2-1 [Murakami 2007]
- amylopectin + H2O -> ? (45.2% activity compared to soluble starch); Thermomyces dupontii, Thermomyces dupontii L18 [Wang 2019]
- amylopectin + H2O -> ? (53.8% of the activity with starch); Vigna radiata [Tripathi 2007]
- amylopectin + H2O -> ? (55% activity compared to soluble starch); Aspergillus oryzae, Aspergillus oryzae IFO-30103 [Bhanja Dey 2015]
- amylopectin + H2O -> ? (66% of the activity with potato starch, AmyD); Aspergillus niger [van der Kaaij 2007]
- amylopectin + H2O -> ? (66.1% of the activity with soluble starch); Geobacillus thermoleovorans, Geobacillus thermoleovorans NP54 [Uma Maheswar Rao 2007]
- amylopectin + H2O -> ? (67.9% activity compared to gelatinized soluble starch); Geobacillus sp. 4j [Jiang 2015]
- amylopectin + H2O -> ? (68% of the activity with amylose); Haloarcula japonica [Onodera 2013]
- amylopectin + H2O -> ? (69% of the activity with soluble starch); Alkalimonas amylolytica [Wang 2006]
- amylopectin + H2O -> ? (73% activity compared to starch); Trichoderma pseudokoningii [Abdulaal 2018]
- amylopectin + H2O -> ? (74.6% relative activity compared to amylose as substrate, pH 8.0. 65°C); Halothermothrix orenii [Tan 2008]
- amylopectin + H2O -> ? (75% activity compared to soluble potato starch); Tepidimonas fonticaldi, Tepidimonas fonticaldi HB23 [Allala 2019]
- amylopectin + H2O -> ? (80% activity compared to potato starch); Bacillus mojavensis, Bacillus mojavensis A21 [Hmidet 2010]
- amylopectin + H2O -> ? (92% of the activity with amylose); Ruminobacter amylophilus, Ruminobacter amylophilus 70 [McWethy 1977]
- amylopectin + H2O -> ? (94% of the activity with starch); Clostridium butyricum, Clostridium butyricum T-7 [Tanaka 1987]
- amylopectin + H2O -> ? (95% of the activity obtained with starch); Lysobacter brunescens [von Tigerstrom 1987]
- amylopectin + H2O -> ? (95% of the activity with soluble starch); Hyphopichia burtonii [Takeuchi 2006]
- amylopectin + H2O -> ? (at 12% of the activity as compared to amylose); Ruminococcus bromii, Ruminococcus bromii ATCC 27255 [Jung 2019]
- amylopectin + H2O -> ? (isozymes AI-1 and AI-2, and AII, good substrate); Meretrix lusoria [Tsao 2004]
- amylopectin + H2O -> ? (liquefying enzyme. The main products of polysaccharide hydrolysis are G2 to G7. A small amount of G1 is formed after long hydrolysis periods. The enzyme A hydrolyzes long-chain oligosaccharides faster than shorter chain oligosaccharides); Pyrococcus furiosus [Dong 1997]
- amylopectin + H2O -> ? (preferred substrate); Callosobruchus chinensis [Channale 2016]
- amylopectin + H2O -> ? (product: maltotriose); Bacillus subtilis [Takasaki 1985]
- amylopectin + H2O -> ? (product: predominant initial products are: maltose, maltotriose, maltohexaose and maltoheptaose); Bacillus amyloliquefaciens [Welker 1967]
- amylopectin + H2O -> ? (the enzyme shows a liquefying activity, hydrolyzing maltooligosaccharides, amylopectin, and starch to produce mainly maltose (G2) to maltoheptaose (G7)); Thermococcus onnurineus [Lim 2007]
- amylopectin + H2O -> D-glucose + ? (assay at 37°C); Dermatophagoides farinae, Tyroborus lini, Tyrophagus putrescentiae, Aleuroglyphus ovatus, Acarus siro, Chortoglyphus arcuatus, Carpoglyphus lactis, Caloglyphus redickorzevi, Lepidoglyphus destructor [Erban 2009]
- amylopectin + H2O -> D-glucose + maltose (71.1% activity compared to amylose); Paenibacillus sp. SSG-1 [Xu 2018]
- amylopectin + H2O -> D-glucose + maltose + maltotriose (the enzyme can degrade both the alpha-1,4 and alpha-1,6-linkages of alpha-glucans); Sulfolobus acidocaldarius [Choi KH 2015]
- amylopectin + H2O -> fragments of amylopectin; Tulipa gesneriana [Ranwala 2000]
- amylopectin + H2O -> fragments of amylopectin (90% of activity with starch); Lacticaseibacillus manihotivorans, Lacticaseibacillus manihotivorans LMG 18010 [Aguilar 2000]
- amylopectin + H2O -> malto-oligosaccharides (78% activity compared to starch); Bacillus sp. (in: Bacteria) [Asoodeh 2010]
- amylopectin + H2O -> maltooligosaccharides; Bifidobacterium longum [Lee 2016]
- amylopectin + H2O -> maltooligosaccharides (137% of activity with soluble starch); Lactobacillus amylovorus [Rodriguez Sanoja 2000]
- amylopectin + H2O -> maltooligosaccharides (55% of activity with potato starch); Thermomyces lanuginosus [Petrova 2000]
- amylopectin + H2O -> maltooligosaccharides (from potato, 74% of activity with soluble starch); Bacillus sp. (in: Bacteria) [Hagihara 2001]
- amylopectin + H2O -> maltose + ?; Corallococcus sp. EGB [Zhou 2018]
- amylopectin + H2O -> maltose + D-glucose (0.5% substrate solution, 12% activity compared to amylose); Ruminococcus bromii [Jung 2019]
- amylopectin + H2O -> maltose + maltotriose; Saitozyma flava [Wanderley 2004]
- amylopectin + H2O -> maltose + maltotriose (product: main products); Saitozyma flava [Wanderley 2004]
- amylopectin + H2O 62.2% activity compared to soluble starch; products: SH3; Exiguobacterium sp. [Emampour 2015]
- amylopektin + H2O -> ? (activity is 41% compared to the activity with soluble starch); Halorubrum xinjiangense [Moshfegh 2013]
- amylose + H2O -> ?; Lipomyces starkeyi, Bacillus subtilis, Thermoactinomyces vulgaris, Bacillus licheniformis, Bacillus licheniformis CUMC305, Hyphopichia burtonii, Ruminobacter amylophilus, Ruminobacter amylophilus 70, Tenebrio molitor, Pseudomonas sp., Pseudomonas sp. MS1, Pyrococcus furiosus, Bacillus sp. (in: Bacteria), Bacillus sp. (in: Bacteria) KSM-1378, Geobacillus stearothermophilus, Mesocentrotus nudus, Bacillus sp. (in: Bacteria) IMD 434, Micrococcus luteus, Homo sapiens, Saitozyma flava, Saccharomycopsis fibuligera, Saccharomycopsis fibuligera KZ, Pyrococcus sp., Pyrococcus sp. KOD1, Haloarcula japonica, uncultured organism, Mycothermus thermophilus, Ruminococcus bromii, Ruminococcus bromii ATCC 27255 [Kelly 1985, Hayashida 1988, Sakano 1983, Krishnan 1983, Moulin 1978, McWethy 1977, Buonocore 1976b, Kato 1975, Jorgensen 1997, Igarashi 1998, Ogasahara 1970, Nakatani 1996, Hamilton 1999, Ikawa 1998, Ilori 1997, Wahlefeld 1974, Hillmann 1974, Galdino 2011, Hostinova 2010, Tachibana 1996, Onodera 2013, Vester 2015, Aquino 2003b, Jung 2019]
- amylose + H2O -> ? (100% relative activity as reference for substrate specificity studies, pH 8.0. 65°C); Halothermothrix orenii [Tan 2008]
- amylose + H2O -> ? (101% of the activity with potato starch, AmyD); Aspergillus niger [van der Kaaij 2007]
- amylose + H2O -> ? (120% relative enzyme activity compared to reaction with soluble starch as substrate, pH 5.0, 50°C); Bacillus amyloliquefaciens [Gangadharan 2009]
- amylose + H2O -> ? (137% of the activity with soluble starch); Hyphopichia burtonii [Takeuchi 2006]
- amylose + H2O -> ? (30% of the activity with soluble starch); Halalkalibacterium halodurans, Halalkalibacterium halodurans 38C-2-1 [Murakami 2007]
- amylose + H2O -> ? (34% of activity with starch); Clostridium butyricum, Clostridium butyricum T-7 [Tanaka 1987]
- amylose + H2O -> ? (45.5% activity compared to gelatinized soluble starch); Geobacillus sp. 4j [Jiang 2015]
- amylose + H2O -> ? (55% activity compared to starch); Trichoderma pseudokoningii [Abdulaal 2018]
- amylose + H2O -> ? (61% of the activity with soluble starch); Alkalimonas amylolytica [Wang 2006]
- amylose + H2O -> ? (65% of the activity obtained with starch); Lysobacter brunescens [von Tigerstrom 1987]
- amylose + H2O -> ? (85% activity compared to soluble potato starch); Tepidimonas fonticaldi, Tepidimonas fonticaldi HB23 [Allala 2019]
- amylose + H2O -> ? (90% activity compared to soluble starch); Aspergillus oryzae, Aspergillus oryzae IFO-30103 [Bhanja Dey 2015]
- amylose + H2O -> ? (activity is 55% compared to the activity with soluble starch); Halorubrum xinjiangense [Moshfegh 2013]
- amylose + H2O -> ? (amylose DP440, pH 6.8, 30°C); Hordeum vulgare [Nielsen 2008]
- amylose + H2O -> ? (best substrate, 117.8% activity compared to soluble starch); Thermomyces dupontii, Thermomyces dupontii L18 [Wang 2019]
- amylose + H2O -> ? (isozymes AI-1 and AI-2, and AII, moderate activity); Meretrix lusoria [Tsao 2004]
- amylose + H2O -> ? (liquefying enzyme. The main products of polysaccharide hydrolysis are G2 to G7. A small amount of G1 is formed after long hydrolysis periods. The enzyme A hydrolyzes long-chain oligosaccharides faster than shorter chain oligosaccharides); Pyrococcus furiosus [Dong 1997]
- amylose + H2O -> ? (pH 6.5, 37°C, inhibition studies with acarviosin-containing oligosaccharides); Sus scrofa [Geng 2008]
- amylose + H2O -> ? (product: glucose + maltose); Pisum sativum [Beers 1990]
- amylose + H2O -> ? (product: predominant initial products are: maltose, maltotriose, maltohexaose and maltoheptaose); Bacillus amyloliquefaciens [Welker 1967]
- amylose + H2O -> ? (short chain amylose); Moesziomyces antarcticus [De Mot 1987]
- amylose + H2O -> ? (short chain, DP 17); Hordeum vulgare, Cryptococcus sp. (in: Fungi), Cryptococcus sp. (in: Fungi) S-2 [Juge 1998, Iefuji 1996]
- amylose + H2O -> ? (short chain, DP 17; product: yield of maltotriose is 69%); Bacillus subtilis [Takasaki 1985]
- amylose + H2O -> ? (the enzyme exhibits higher activity toward soluble starch rather than amylose (55%), amylopectin (41%), dextrin (60%), and glycogen (29%)); Halorubrum xinjiangense [Moshfegh 2013]
- amylose + H2O -> ? (with potato amylose as substrate, the enzyme displays a high degree of multiple attack (the number of bonds broken during the lifetime of an enzyme-substrate complex minus one). The level of multiple attack decreases when temperature is raised); Geobacillus stearothermophilus [Bijttebier 2007]
- amylose + H2O -> ? (with potato amylose as substrate, the enzyme displays a high degree of multiple attack (the number of bonds broken during the lifetime of an enzyme-substrate complex minus one). The level of multiple attack increases when temperature is raised); Sus scrofa [Bijttebier 2007]
- amylose + H2O -> ? (with potato amylose as substrate, the enzyme displays a low degree of multiple attack (the number of bonds broken during the lifetime of an enzyme-substrate complex minus one). The level of multiple attack increases when temperature is raised); Aspergillus oryzae [Bijttebier 2007]
- amylose + H2O -> ? (with potato amylose as substrate, the enzyme displays an intermediate degree of multiple attack (the number of bonds broken during the lifetime of an enzyme-substrate complex minus one). The level of multiple attack increases when temperature is raised); Bacillus subtilis, Bacillus licheniformis, Bacillus amyloliquefaciens, Thermoactinomyces vulgaris [Bijttebier 2007]
- amylose + H2O -> D-glucose + maltose (best substrate); Paenibacillus sp. SSG-1 [Xu 2018]
- amylose + H2O -> D-glucose + maltose + maltotriose; Sulfolobus acidocaldarius [Choi KH 2015]
- amylose + H2O -> D-glucose + maltose + maltotriose + maltodextrins (best substrate for AmyC, hydrolysis of alpha-1,4-glucosidic linkages; product: small amount of longer maltodextrins, degradation process via malto-oligosaccharides); Thermotoga maritima, Thermotoga maritima MSB8 / DSM 3109 / ATCC 43589 [Ballschmiter 2006]
- amylose + H2O -> fragments of amylose; Vigna angularis, Tulipa gesneriana [Mar 2003, Ranwala 2000]
- amylose + H2O -> fragments of amylose (1.6times higher activity than with starch); Lacticaseibacillus manihotivorans, Lacticaseibacillus manihotivorans LMG 18010 [Aguilar 2000]
- amylose + H2O -> malto-oligosaccharides (145% activity compared to starch, the enzyme activity on the amylose as substrate is 1.98times greater than amylopectin); Bacillus sp. (in: Bacteria) [Asoodeh 2010]

References:
[De Mot 1987] De Mot, R.; Verachtert, H. Purification and characterization of extracellular alpha-amylase and glucoamylase from the yeast Candida antarctica CBS 6678 (1987), Eur. J. Biochem., 164, 643-654.
[Kelly 1985] Kelly, C.T.; Moriarty, M.E.; Fogarty, W.M. Thermostable extracellular alpha-amylase and alpha-glucosidase of Lipomyces starkeyi (1985), Appl. Microbiol. Biotechnol., 22, 352-358.
[Beers 1990] Beers, E.P.; Duke, S.H. Characterization of alpha-amylase from shoots and cotyledons of pea (Pisum sativum L.) seedlings (1990), Plant Physiol., 92, 1154-1163.
[Hayashida 1988] Hayashida, S.; Teramoto, Y.; Inoue, T. Production and characterization of raw-potato-starch-digesting alpha-amylase from Bacillus subtilis 65 (1988), Appl. Environ. Microbiol., 54, 1516-1522.
[von Tigerstrom 1987] von Tigerstrom, R.G.; Stelmaschuk, S. Purification and partial characterization of an amylase from Lysobacter brunescens (1987), J. Gen. Microbiol., 133, 3437-3443.
[Tanaka 1987] Tanaka, T.; Ishimoto, E.; Shimomura, Y.; Taniguchi, M.; Oi, S. Purification and some properties of raw starch-binding amylase of Clostridium butyricum T-7 isolated from mesophilic methane sludge (1987), Agric. Biol. Chem., 51, 399-405.
[Kanno 1986] Kanno, M. A Bacillus acidocaldarius alpha-amylase that is highly stable to heat under acidic conditions (1986), Agric. Biol. Chem., 50, 23-31.
[Takasaki 1985] Takasaki, Y. An amylase producing maltotriose from Bacillus subtilis (1985), Agric. Biol. Chem., 49, 1091-1097.
[Rauscher 1984b] Rauscher, E. alpha-Amylase. Colorimetric method (1984), Methods Enzym. Anal. , 3rd Ed. (Bergmeyer, H. U. , ed. ), 4, 157-161.
[Sakano 1983] Sakano, Y.; Fukushima, J.; Kobayashi, T. Hydrolysis of alpha-1,4- and alpha-1,6-glucosidic linkages in trisaccharides by the Thermoactinomyces vulgaris alpha-amylase (1983), Agric. Biol. Chem., 47, 2211-2216.
[Krishnan 1983] Krishnan, T.; Chandra, A.K. Purification and characterization of alpha-amylase from Bacillus licheniformis CUMC305 (1983), Appl. Environ. Microbiol., 46, 430-437.
[Moulin 1978] Moulin, G.; Glazy, P. Etude de l'alpha amylase de la paroi de Pichia burtonii Boidin (1978), Z. Allg. Mikrobiol., 18, 269-274.
[McWethy 1977] McWethy, S.J.; Hartman, P.A. Purification and some properties of an extracellular alpha-amylase from Bacteroides amylophilus (1977), J. Bacteriol., 129, 1537-1544.
[Buonocore 1976b] Buonocore, V.; Poerio, E.; Silano, V.; Tomasi, M. Physical and catalytic properties of alpha-amylase from Tenebrio molitor L. larvae (1976), Biochem. J., 153, 621-625.
[Kato 1975] Kato, K.; Sugimoto, T.; Amemura, A.; Harada, T. A Pseudomonas intracellular amylase with high activity on maltodextrins and cyclodextrins (1975), Biochim. Biophys. Acta, 391, 96-108.
[Jorgensen 1997] Jorgensen, S.; Vorgias, C.E.; Antranikian G. Cloning, sequencing, characterization, and expression of an extracellular alpha-amylase from the hyperthermophilic archaeon Pyrococcus furiosus in Escherichia coli and Bacillus subtilis (1997), J. Biol. Chem., 272, 16335-16342.
[Igarashi 1998] Igarashi, K.; Hatada, Y.; Hagihara, H.; Saeki, K.; Takaiwa, M.; Uemura, T.; Ara, K.; Ozaki, K.; Kawai, S.; Kobayashi, T.; Ito, S. Enzymatic properties of a novel liquefying alpha-amylase from an alkaliphilic Bacillus isolate and entire nucleotide and amino acid sequences (1998), Appl. Environ. Microbiol., 64, 3282-3289.
[Ogasahara 1970] Ogasahara, K.; Imanishi, A.; Isemura, T. Studies on thermophilic alpha-amylase from Bacillus stearothermophilus. I. Some general and physico-chemical properties of thermophilic alpha-amylase (1970), J. Biochem., 67, 65-75.
[Welker 1967] Welker, N.E.; Campbell, L.L. Crystallization and properties of alpha-amylase from five strains of Bacillus amyloliquefaciens (1967), Biochemistry, 6, 3681-3689.
[Nakatani 1996] Nakatani, H.; Kobayashi, I. Enzymatic properties of alpha-amylase from sea urchin, Strongylocentrotus nudas (1996), Comp. Biochem. Physiol. B, 113, 383-386.
[Hamilton 1999] Hamilton, L.M.; Kelly, C.T.; Fogarty, W.M. Purification and properties of the raw strach-degrading alpha-amylase of Bacillus sp. IMD 434 (1999), Biotechnol. Lett., 21, 111-115.
[Ikawa 1998] Ikawa, K.; Araki, H.; Tsujino, Y.; Hayashi, Y.; Igarashi, K.; Hatada, Y.; Hagihara, H.; Ozawa, T.; Ozaki, K.; Kobayashi, T.; Ito, S. Hyperexpression of the gene for a Bacillus alpha-amylase in Bacillus subtilis cells: enzymatic properties and crystallization of the recombinant enzyme (1998), Biosci. Biotechnol. Biochem., 62, 1720-1725.
[Juge 1998] Juge, N.; Svensson, B.; Williamson, G. Secretion, purification, and characterisation of barley alpha-amylase produced by heterologous gene expression in Aspergillus niger (1998), Appl. Microbiol. Biotechnol., 49, 385-392.
[Iefuji 1996] Iefuji, H.; Chino, M.; Kato, M.; Iimura, Y. Raw-starch-digesting and thermostable alpha-amylase from the yeast Cryptococcus sp. S-2: purification, characterization, cloning and sequencing (1996), Biochem. J., 318, 989-996.
[Jensen 1992] Jensen, B.; Olsen, J. Physicochemical properties of a purified alpha-amylase from the thermophilic fungus Thermomyces lanuginosus (1992), Enzyme Microb. Technol., 14, 112-116.
[Ilori 1997] Ilori, M.O.; Amund, O.O.; Omidiji, O. Purification and properties of an alpha-amylase produced by a cassava-fermenting strain of Micrococcus luteus (1997), Folia Microbiol. (Praha), 42, 445-449.
[Wahlefeld 1974] Wahlefeld, A.W. Messung mit gefärbten unlösliche Substraten (1974), Methods Enzym. Anal. , 3rd Ed. (Bergmeyer, H. U. , ed. ), 1, 927-931.
[Hillmann 1974] Hillmann, G. Messung durch Endpunktbestimmung auf Papier (1974), Methods Enzym. Anal. , 3rd Ed. (Bergmeyer, H. U. , ed. ), 1, 936-943.
[Rodriguez Sanoja 2000] Rodriguez Sanoja, R.; Morlon-Guyot, J.; Jore, J.; Pintado, J.; Juge, N.; Guyot, J.P. Comparative characterization of complete and truncated forms of Lactobacillus amylovorus alpha-amylase and role of the C-terminal direct repeats in raw-starch binding (2000), Appl. Environ. Microbiol., 66, 3350-3356.
[Hagihara 2001] Hagihara, H.; Igarashi, K.; Hayashi, Y.; Endo, K.; Ikawa-Kitayama, K.; Ozaki, K.; Kawai, S.; Ito, S. Novel alpha-amylase that is highly resistant to chelating reagents and chemical oxidants from the alkaliphilic Bacillus isolate KSM-K38 (2001), Appl. Environ. Microbiol., 67, 1744-1750.
[Rydberg 2002] Rydberg, E.H.; Li, C.; Maurus, R.; Overall, C.M.; Brayer, G.D.; Withers, S.G. Mechanistic analyses of catalysis in human pancreatic alpha-amylase: detailed kinetic and structural studies of mutants of three conserved carboxylic acids (2002), Biochemistry, 41, 4492-4502.
[Mar 2003] Mar, S.S.; Mori, H.; Lee, J.H.; Fukuda, K.; Saburi, W.; Fukuhara, A.; Okuyama, M.; Chiba, S.; Kimura, A. Purification, characterization, and sequence analysis of two alpha-amylase isoforms from azuki bean, Vigna angularis, showing different affinity towards beta-cyclodextrin sepharose (2003), Biosci. Biotechnol. Biochem., 67, 1080-1093.
[Petrova 2000] Petrova, S.D.; Ilieva, S.Z.; Bakalova, N.G.; Atev, A.P.; Bhat, M.K.; Kolev, D.N. Production and characterization of extracellular alpha-amylases from the thermophilic fungus Thermomyces lanuginosus (wild and mutant strains) (2000), Biotechnol. Lett., 22, 1619-1624.
[Aguilar 2000] Aguilar, G.; Morlon-Guyot, J.; Trejo-Aguilar, B.; Guyot, J.P. Purification and characterization of an extracellular alpha-amylase produced by Lactobacillus manihotivorans LMG 18010, an amylolytic lactic acid bacterium (2000), Enzyme Microb. Technol., 27, 406-413.
[Wanderley 2004] Wanderley, K.J.; Torres, F.A.; Moraes, L.M.; Ulhoa, C.J. Biochemical characterization of alpha-amylase from the yeast Cryptococcus flavus (2004), FEMS Microbiol. Lett., 231, 165-169.
[D'Amico 2003] D'Amico, S.; Gerday, C.; Feller, G. Temperature adaptation of proteins: engineering mesophilic-like activity and stability in a cold-adapted alpha-amylase (2003), J. Mol. Biol., 332, 981-988.
[Wong 2002] Wong, D.W.S.; Batt, S.B.; Robertson, G.H. Characterization of active barley alpha-amylase 1 expressed and secreted by Saccharomyces cerevisiae (2002), J. Protein Chem., 20, 619-623.
[Deutch 2002] Deutch, C.E. Characterization of a salt-tolerant extracellular alpha-amylase from Bacillus dipsosauri (2002), Lett. Appl. Microbiol., 35, 78-84.
[Ranwala 2000] Ranwala, A.P.; Miller, W.B. Purification and characterization of an endoamylase from tulip (Tulipa gesneriana) bulbs (2000), Physiol. Plant., 109, 388-395.
[Yang 2004] Yang, S.J.; Lee, H.S.; Park, C.S.; Kim, Y.R.; Moon, T.W.; Park, K.H. Enzymatic analysis of an amylolytic enzyme from the hyperthermophilic archaeon Pyrococcus furiosus reveals its novel catalytic properties as both an alpha-amylase and a cyclodextrin-hydrolyzing enzyme (2004), Appl. Environ. Microbiol., 70, 5988-5995.
[Ballschmiter 2006] Ballschmiter, M.; Fuetterer, O.; Liebl, W. Identification and characterization of a novel intracellular alkaline alpha-amylase from the hyperthermophilic bacterium Thermotoga maritima MSB8 (2006), Appl. Environ. Microbiol., 72, 2206-2211.
[Li 2005] Li, C.; Begum, A.; Numao, S.; Park, K.H.; Withers, S.G.; Brayer, G.D. Acarbose rearrangement mechanism implied by the kinetic and structural analysis of human pancreatic alpha-amylase in complex with analogues and their elongated counterparts (2005), Biochemistry, 44, 3347-3357.
[Tsao 2004] Tsao, C.; Hsu, Y.; Chao, L.; Jiang, S. Purification and characterization of three amylases from viscera of hard clam Meretrix lusoria (2004), Fish. Sci., 70, 174-182.
[Babacan 2005] Babacan, S.; Rand, A.G. Purification of amylase from honey (2005), J. Food Sci., 70, C413-C418.
[Funke 2005] Funke, I.; Melzig, M.F. Effect of different phenolic compounds on alpha-amylase activity: screening by microplate-reader based kinetic assay (2005), Pharmazie, 60, 796-797.
[Zhuo 2004] Zhuo, H.; Payan, F.; Qian, M. Crystal structure of the pig pancreatic alpha-amylase complexed with rho-nitrophenyl-alpha-D-maltoside-flexibility in the active site (2004), Protein J., 23, 379-387.
[Uma Maheswar Rao 2007] Uma Maheswar Rao, J.L.; Satyanarayana, T. Purification and characterization of a hyperthermostable and high maltogenic alpha-amylase of an extreme thermophile Geobacillus thermoleovorans (2007), Appl. Biochem. Biotechnol., 142, 179-193.
[Bijttebier 2007] Bijttebier, A.; Goesaert, H.; Delcour, J.A. Temperature impacts the multiple attack action of amylases (2007), Biomacromolecules, 8, 765-772.
[Takeuchi 2006] Takeuchi, A.; Shimizu-Ibuka, A.; Nishiyama, Y.; Mura, K.; Okada, S.; Tokue, C.; Arai, S. Purification and characterization of an alpha-amylase of Pichia burtonii isolated from the traditional starter "murcha" in Nepal (2006), Biosci. Biotechnol. Biochem., 70, 3019-3024.
[Murakami 2007] Murakami, S.; Nishimoto, H.; Toyama, Y.; Shimamoto, E.; Takenaka, S.; Kaulpiboon, J.; Prousoontorn, M.; Limpaseni, T.; Pongsawasdi, P.; Aoki, K. Purification and characterization of two alkaline, thermotolerant alpha-amylases from Bacillus halodurans 38C-2-1 and expression of the cloned gene in Escherichia coli (2007), Biosci. Biotechnol. Biochem., 71, 2393-2401.
[Kato 2007] Kato, S.; Shimizu-Ibuka, A.; Mura, K.; Takeuchi, A.; Tokue, C.; Arai, S. Molecular cloning and characterization of an alpha-amylase from Pichia burtonii 15-1 (2007), Biosci. Biotechnol. Biochem., 71, 3007-3013.
[Wang 2006] Wang, N.; Zhang, Y.; Wang, Q.; Liu, J.; Wang, H.; Xue, Y.; Ma, Y. Gene cloning and characterization of a novel alpha-amylase from alkaliphilic Alkalimonas amylolytica (2006), Biotechnol. J., 1, 1258-1265.
[Jacobson 2007] Jacobson, R.L.; Studentsky, L.; Schlein, Y. Glycolytic and chitinolytic activities of Phlebotomus papatasi (Diptera: Psychodidae) from diverse ecological habitats (2007), Folia Parasitol., 54, 301-309.
[Suganuma 2007] Suganuma, T.; Fujita, K.; Kitahara, K. Some distinguishable properties between acid-stable and neutral types of alpha-amylases from acid-producing koji (2007), J. Biosci. Bioeng., 104, 353-362.
[van der Kaaij 2007] van der Kaaij, R.M.; Janecek, S.; van der Maarel, M.J.; Dijkhuizen, L. Phylogenetic and biochemical characterization of a novel cluster of intracellular fungal alpha-amylase enzymes (2007), Microbiology, 153, 4003-4015.
[Tripathi 2007] Tripathi, P.; Lo Leggio, L.; Mansfeld, J.; Ulbrich-Hofmann, R.; Kayastha, A.M. alpha-Amylase from mung beans (Vigna radiata) - correlation of biochemical properties and tertiary structure by homology modelling (2007), Phytochemistry, 68, 1623-1631.
[Gangadharan 2009] Gangadharan, D.; Nampoothiri, K.M.; Sivaramakrishnan, S.; Pandey, A. Biochemical characterization of raw-starch-digesting alpha amylase purified from Bacillus amyloliquefaciens (2009), Appl. Biochem. Biotechnol., 158, 653-662.
[Liu 2008b] Liu, Y.H.; Lu, F.P.; Li, Y.; Wang, J.L.; Gao, C. Acid stabilization of Bacillus licheniformis alpha amylase through introduction of mutations (2008), Appl. Microbiol. Biotechnol., 80, 795-803.
[Geng 2008] Geng, P.; Qiu, F.; Zhu, Y.; Bai, G. Four acarviosin-containing oligosaccharides identified from Streptomyces coelicoflavus ZG0656 are potent inhibitors of alpha-amylase (2008), Carbohydr. Res., 343, 882-892.
[Nielsen 2008] Nielsen, M.M.; Seo, E.S.; Bozonnet, S.; Aghajari, N.; Robert, X.; Haser, R.; Svensson, B. Multi-site substrate binding and interplay in barley alpha-amylase 1 (2008), FEBS Lett., 582, 2567-2571.
[Tan 2008] Tan, T.C.; Mijts, B.N.; Swaminathan, K.; Patel, B.K.; Divne, C. Crystal structure of the polyextremophilic alpha-amylase AmyB from Halothermothrix orenii: details of a productive enzyme-substrate complex and an N-domain with a role in binding raw starch (2008), J. Mol. Biol., 378, 852-870.
[Hmidet 2010] Hmidet, N.; Maalej, H.; Haddar, A.; Nasri, M. A Novel alpha-amylase from Bacillus mojavensis A21: Purification and biochemical characterization (2010), Appl. Biochem. Biotechnol., 162, 1018-1030.
[Asoodeh 2010] Asoodeh, A.; Chamani, J.; Lagzian, M. A novel thermostable, acidophilic alpha-amylase from a new thermophilic Bacillus sp. Ferdowsicous isolated from Ferdows hot mineral spring in Iran: Purification and biochemical characterization (2010), Int. J. Biol. Macromol., 46, 289-297.
[Narita 2009] Narita, Y.; Inouye, K. Kinetic analysis and mechanism on the inhibition of chlorogenic acid and its components against porcine pancreas alpha-amylase isozymes I and II (2009), J. Agric. Food Chem., 57, 9218-9225.
[Erban 2009] Erban, T.; Erbanova, M.; Nesvorna, M.; Hubert, J. The importance of starch and sucrose digestion in nutritive biology of synanthropic acaridid mites: alpha-amylases and alpha-glucosidases are suitable targets for inhibitor-based strategies of mite control (2009), Arch. Insect Biochem. Physiol., 71, 139-158.
[Galdino 2011] Galdino, A.S.; Silva, R.N.; Lottermann, M.T.; Alvares, A.C.; de Moraes, L.M.; Torres, F.A.; de Freitas, S.M.; Ulhoa, C.J. Biochemical and structural characterization of Amy1: an alpha-amylase from Cryptococcus flavus expressed in Saccharomyces cerevisiae (2011), Enzyme Res., 2011, 157294.
[Hostinova 2010] Hostinova, E.; Janecek, S.; Gasperik, J. Gene sequence, bioinformatics and enzymatic characterization of alpha-amylase from Saccharomycopsis fibuligera KZ (2010), Protein J., 29, 355-364.
[Dong 1997] Dong, G.; Vieille, C.; Savchenko, A.; Zeikus, J. Cloning, sequencing, and expression of the gene encoding extracellular alpha-amylase from Pyrococcus furiosus and biochemical characterization of the recombinant enzyme (1997), Appl. Environ. Microbiol., 63, 3569-3576.
[Tachibana 1996] Tachibana, Y.; Mendez Leclerre, M.; Fujiwara, S.; Takagi, M.; Imanaka, T. Cloning and expression of the alpha-amylase gene from the hyperthermophilic archaeon Pyrococcus sp. KOD 1, and characterization of the enzyme (1996), J. Ferment. Bioeng., 82, 224-232.
[Haseltine 1996] Haseltine, C.; Rolfsmeier, M.; Blum, P. The glucose effect and regulation of alpha-amylase synthesis in the hyperthermophilic archaeon Sulfolobus solfataricus (1996), J. Bacteriol., 178, 945-950.
[Lim 2007] Lim, J.K.; Lee, H.S.; Kim, Y.J.; Bae, S.S.; Jeon, J.H.; Kang, S.G.; Lee, J.H. Critical factors to high thermostability of an alpha-amylase from hyperthermophilic archaeon Thermococcus onnurineus NA1 (2007), J. Microbiol. Biotechnol., 17, 1242-1248.
[Onodera 2013] Onodera, M.; Yatsunami, R.; Tsukimura, W.; Fukui, T.; Nakasone, K.; Takashina, T.; Nakamura, S. Gene analysis, expression, and characterization of an intracellular alpha-amylase from the extremely halophilic archaeon Haloarcula japonica (2013), Biosci. Biotechnol. Biochem., 77, 281-288.
[Moshfegh 2013] Moshfegh, M.; Shahverdi, A.R.; Zarrini, G.; Faramarzi, M.A. Biochemical characterization of an extracellular polyextremophilic alpha-amylase from the halophilic archaeon Halorubrum xinjiangense (2013), Extremophiles, 17, 677-687.
[Perez-Pomares 2003] Perez-Pomares, F.; Bautista, V.; Ferrer, J.; Pire, C.; Marhuenda-Egea, F.C.; Bonete, M.J. alpha-Amylase activity from the halophilic archaeon Haloferax mediterranei (2003), Extremophiles, 7, 299-306.
[Vester 2015] Vester, J.; Glaring, M.; Stougaard, P. An exceptionally cold-adapted alpha-amylase from a metagenomic library of a cold and alkaline environment (2015), Appl. Microbiol. Biotechnol., 99, 717-727.
[Cipolla 2012] Cipolla, A.; Delbrassine, F.; Da Lage, J.L.; Feller, G. Temperature adaptations in psychrophilic, mesophilic and thermophilic chloride-dependent alpha-amylases (2012), Biochimie, 94, 1943-1950.
[Choi KH 2015] Choi KH, Cha J. Membrane-bound amylopullulanase is essential for starch metabolism of Sulfolobus acidocaldarius DSM639 (2015), Extremophiles, 19, 909-920.
[Aquino 2003b] Aquino, A.C.; Jorge, J.A.; Terenzi, H.F.; Polizeli, M.L. Studies on a thermostable alpha-amylase from the thermophilic fungus Scytalidium thermophilum (2003), Appl. Microbiol. Biotechnol., 61, 323-328 .
[Zhou 2018] Zhou, J.; Li, Z.; Zhang, H.; Wu, J.; Ye, X.; Dong, W.; Jiang, M.; Huang, Y.; Cui, Z. Novel maltogenic amylase CoMA from Corallococcus sp. strain EGB catalyzes the conversion of maltooligosaccharides and soluble starch to maltose (2018), Appl. Environ. Microbiol., 84, e00152-18 .
[Bhanja Dey 2015] Bhanja Dey, T.; Banerjee, R. Purification, biochemical characterization and application of alpha-amylase produced by Aspergillus oryzae IFO-30103 (2015), Biocatal. Agricult. Biotechnol., 4, 83-90 .
[Bhide 2015] Bhide, A.J.; Channale, S.M.; Patil, S.S.; Gupta, V.S.; Ramasamy, S.; Giri, A.P. Biochemical, structural and functional diversity between two digestive alpha-amylases from Helicoverpa armigera (2015), Biochim. Biophys. Acta, 1850, 1719-1728 .
[Abdulaal 2018] Abdulaal, W.H. Purification and characterization of alpha-amylase from Trichoderma pseudokoningii (2018), BMC Biochem., 19, 4 .
[Channale 2016] Channale, S.M.; Bhide, A.J.; Yadav, Y.; Kashyap, G.; Pawar, P.K.; Maheshwari, V.L.; Ramasamy, S.; Giri, A.P. Characterization of two coleopteran alpha-amylases and molecular insights into their differential inhibition by synthetic alpha-amylase inhibitor, acarbose (2016), Insect Biochem. Mol. Biol., 74, 1-11 .
[Wang 2019] Wang, Y.C.; Zhao, N.; Ma, J.W.; Liu, J.; Yan, Q.J.; Jiang, Z.Q. High-level expression of a novel alpha-amylase from Thermomyces dupontii in Pichia pastoris and its application in maltose syrup production (2019), Int. J. Biol. Macromol., 127, 683-692 .
[Jung 2019] Jung, J.H.; An, Y.K.; Son, S.Y.; Jeong, S.Y.; Seo, D.H.; Kim, M.K.; Park, C.S. Characterization of a novel extracellular alpha-amylase from Ruminococcus bromii ATCC 27255 with neopullulanase-like activity (2019), Int. J. Biol. Macromol., 130, 605-614 .
[Allala 2019] Allala, F.; Bouacem, K.; Boucherba, N.; Azzouz, Z.; Mechri, S.; Sahnoun, M.; Benallaoua, S.; Hacene, H.; Jaouadi, B.; Bouanane-Darenfed, A. Purification, biochemical, and molecular characterization of a novel extracellular thermostable and alkaline alpha-amylase from Tepidimonas fonticaldi strain HB23 (2019), Int. J. Biol. Macromol., 132, 558-574 .
[Lee 2016] Lee, H.W.; Jeon, H.Y.; Choi, H.J.; Kim, N.R.; Choung, W.J.; Koo, Y.S.; Ko, D.S.; You, S.; Shim, J.H. Characterization and application of BiLA, a psychrophilic alpha-amylase from Bifidobacterium longum (2016), J. Agric. Food Chem., 64, 2709-2718 .
[Emampour 2015] Emampour, M.; Noghabi, K.; Zahiri, H. Molecular cloning and biochemical characterization of a novel cold-adapted alpha-amylase with multiple extremozyme characteristics (2015), J. Mol. Catal. B, 111, 79-86 .
[Jiang 2015] Jiang, T.; Cai, M.; Huang, M.; He, H.; Lu, J.; Zhou, X.; Zhang, Y. Characterization of a thermostable raw-starch hydrolyzing alpha-amylase from deep-sea thermophile Geobacillus sp. (2015), Protein Expr. Purif., 114, 15-22 .
[Xu 2018] Xu, Q.; Cao, Y.; Li, X.; Liu, L.; Qin, S.; Wang, Y.; Cao, Y.; Xu, H.; Qiao, D. Purification and characterization of a novel intracellular alpha-amylase with a wide variety of substrates hydrolysis and transglycosylation activity from Paenibacillus sp. SSG-1 (2018), Protein Expr. Purif., 144, 62-70 .